Gsdme (MGI:MGI:1889850)
Organism: Mus musculus
Type: Gene Ontology causal activity model

Annotated activities:
- Gsdme acts causally upstream of or within sensory perception of sound [sequence orthology: PMID 9771715]
- Gsdme acts causally upstream of or within inner ear receptor cell differentiation (occurs in cochlea; results in acquisition of features of auditory hair cell) [mutant phenotype: PMID 16023581]
Other statements:
- Gsdme (located in cytoplasm (part of auditory hair cell)) [direct assay: PMID 28209736]